Caption: Proposed MnP-concentration- and intermediate-dependent mechanistic pathways in photochemical CO2 reduction by the ternary hybrid system
Paper: Mechanistic insights on CO2 fixation via electrochemical and photocatalytic reduction. Sawaira Altaf, et al. RSC Adv. 2025 Sep 30;15(43). PMC12481243, S9
Pathway figure: Proposed MnP-concentration- and intermediate-dependent mechanistic pathways in photochemical CO2 reduction by the ternary hybrid system
